ferruginol synthase
Rhea reaction RHEA:48080

Enzyme classification: EC 1.14.14.175, ferruginol synthase
Equation: abieta-8,11,13-triene + reduced [NADPH--hemoprotein reductase] + O2 = ferruginol + oxidized [NADPH--hemoprotein reductase] + H2O + H(+)
Left side:
- abieta-8,11,13-triene [abietatriene]: CHEBI:86062; formula C20H30, charge 0; SMILES CC(C)c1ccc2c(c1)CC[C@H]1C(C)(C)CCC[C@]21C
- reduced [NADPH--hemoprotein reductase]: GENERIC:11964; reactive part FMNH2 (CHEBI:57618)
- O2 [dioxygen]: CHEBI:15379; formula O2, charge 0; SMILES O=O
Right side:
- ferruginol: CHEBI:78274; formula C20H30O, charge 0; SMILES CC(C)c1cc2c(cc1O)[C@@]1(C)CCCC(C)(C)[C@@H]1CC2
- oxidized [NADPH--hemoprotein reductase]: GENERIC:11965; reactive part FMN (CHEBI:58210)
- H2O [water]: CHEBI:15377; formula H2O, charge 0; SMILES O
- H(+) [hydron]: CHEBI:15378; formula H, charge 1; SMILES [H+]
Reaction SMILES (left to right): [H][C@@]12CCC3=C(/C=C\C(C(C)C)=C/3)[C@@]1(C)CCCC2(C)C.CC1=C(C)C=C2C(=C1)NC1=C(NC(=O)NC1=O)N2C[C@H](O)[C@H](O)[C@H](O)COP(=O)([O-])[O-].O=O>>[H][C@@]12CCC3=C(/C=C(O)\C(C(C)C)=C/3)[C@@]1(C)CCCC2(C)C.CC1=C(C)C=C2C(=C1)/N=C1/C(=O)[N-]C(=O)N=C1N2C[C@H](O)[C@H](O)[C@H](O)COP(=O)([O-])[O-].[H]O[H].[H+]
Status: approved, chemically balanced.
Cross-references: MetaCyc RXN-16786

Enzymes curated in Swiss-Prot (5 proteins, 5 organisms):
- Isodon rubescens (Rabdosia rubescens): CYP76AH30, Ferruginol synthase (A0A1Z3GBS4; physiological direction left-to-right; experimental; PMID:28381502)
- Salvia fruticosa (Greek sage): CYP76AH24, Ferruginol synthase (A0A0C5QRZ2; physiological direction left-to-right; experimental; PMID:26020634, PMID:27703160)
- Salvia miltiorrhiza (Chinese sage): CYP76AH1, Ferruginol synthase (S4UX02; physiological direction left-to-right; experimental; PMID:23812755, PMID:24108414, PMID:27703160)
- Salvia pomifera (Apple sage): CYP76AH24, Ferruginol synthase (A0A0S1TP26; physiological direction left-to-right; experimental; PMID:26976595)
- Salvia rosmarinus (Rosemary) (Rosmarinus officinalis): CYP76AH22, Ferruginol synthase 1 (A0A0C5Q4Y6; physiological direction left-to-right; experimental; PMID:26020634, PMID:27703160)

Literature: PMID:26020634, PMID:24108414, PMID:23812755
